RHEA:36111: gibberellin A1 + S-adenosyl-L-methionine = O-methyl gibberellin A1 + S-adenosyl-L-homocysteine

Left side:
- gibberellin A1 [gibberellin A1(1−)]: CHEBI:58524; formula C19H23O6, charge -1; SMILES C=C1C[C@]23C[C@@]1(O)CC[C@H]2[C@@]12CC[C@H](O)[C@@](C)(C(=O)O1)[C@H]2[C@@H]3C(=O)[O-]
- S-adenosyl-L-methionine [S-adenosyl-L-methionine zwitterion]: CHEBI:59789; formula C15H23N6O5S, charge 1; SMILES C[S+](CC[C@H]([NH3+])C(=O)[O-])C[C@H]1O[C@@H](n2cnc3c(N)ncnc32)[C@H](O)[C@@H]1O
Right side:
- O-methyl gibberellin A1 [gibberellin A1 methyl ester]: CHEBI:73250; formula C20H26O6, charge 0; SMILES C=C1C[C@]23C[C@@]1(O)CC[C@H]2[C@@]12CC[C@H](O)[C@@](C)(C(=O)O1)[C@H]2[C@@H]3C(=O)OC
- S-adenosyl-L-homocysteine [S-adenosyl-L-homocysteine zwitterion]: CHEBI:57856; formula C14H20N6O5S, charge 0; SMILES Nc1ncnc2c1ncn2[C@@H]1O[C@H](CSCC[C@H]([NH3+])C(=O)[O-])[C@@H](O)[C@H]1O
Reaction SMILES (left to right): [H][C@@]12CC[C@]3(O)C[C@]1(CC3=C)[C@@H](C(=O)[O-])[C@@]1([H])[C@@]23CC[C@H](O)[C@@]1(C)C(=O)O3.C[S+](CC[C@H]([NH3+])C(=O)[O-])C[C@H]1O[C@@H](N2C=NC3=C2N=CN=C3N)[C@H](O)[C@@H]1O>>[H][C@@]12CC[C@]3(O)C[C@]1(CC3=C)[C@@H](C(=O)OC)[C@@]1([H])[C@@]23CC[C@H](O)[C@@]1(C)C(=O)O3.NC1=NC=NC2=C1N=CN2[C@@H]1O[C@H](CSCC[C@H]([NH3+])C(=O)[O-])[C@@H](O)[C@H]1O
Status: approved, chemically balanced.

Literature: PMID:17220201
